cgt-3 (Ceramide glucosyltransferase 3, Q21054), Caenorhabditis elegans

Lipid metabolism enzyme curated in SwissLipids (SLP:000000023). Curated reactions: 1.

1. UDP-D-glucose + Ceramide (iso-d17:1(4E)) => Glucosyl ceramide (iso-d17:1(4E)) + H+ + UDP (RHEA:34612)